Target: PVALB
Organism: Homo sapiens
Identifier: P20472
Protein name: Parvalbumin alpha

Regulation collected from pathway and interaction resources:
Signalling regulators without a cited paper, each activates PVALB: BDNF [Wang]

Intercellular roles and location: intracellular